SUR2 (SGD:S000002705)
GO-CAM causal activity model. Organism: Saccharomyces cerevisiae S288C.

Annotated activities:
- SUR2 acts in sphingolipid metabolic process [PMID 9556590]
- SUR2 has sphingolipid C4-monooxygenase activity [PMID 9556590]
Other statements:
- SUR2 (located in endoplasmic reticulum membrane) [PMID 8868422]